regulation of eif2
Signed pathway graph from BioCarta. Organism: Homo sapiens.

- guanosine 5`-triphosphate activates or gives rise to (+) nucleoside diphosphate; EIF-2-beta/EIF-2-gamma/EIF-2-alpha
- EIF5 activates or gives rise to (+) EIF-2-beta/EIF-2-gamma/EIF-2-alpha
- GF activates or gives rise to (+) GSK3B
- GSK3B activates or gives rise to (+) EIF2B5
- EIF2B5 activates or gives rise to (+) EIF-2-beta/EIF-2-gamma/EIF-2-alpha
- PPYR1 activates or gives rise to (+) EIF-2-beta/EIF-2-gamma/EIF-2-alpha
- cellular response to starvation activates or gives rise to (+) EIF2AK4
- EIF2AK4 activates or gives rise to (+) EIF-2-alpha(P)/EIF-2-gamma/EIF-2-beta
- heme deficiency activates or gives rise to (+) EIF2AK1
- EIF2AK1 activates or gives rise to (+) EIF-2-alpha(P)/EIF-2-gamma/EIF-2-beta
- response to stress activates or gives rise to (+) EIF2AK3
- EIF2AK3 activates or gives rise to (+) EIF-2-alpha(P)/EIF-2-gamma/EIF-2-beta
- viral genome expression activates or gives rise to (+) EIF2AK2
- EIF2AK2 activates or gives rise to (+) EIF-2-alpha(P)/EIF-2-gamma/EIF-2-beta
- EIF-2-beta/EIF-2-gamma/EIF-2-alpha activates or gives rise to (+) nucleoside diphosphate; EIF-2-beta/EIF-2-gamma/EIF-2-alpha; EIF-2-alpha(P)/EIF-2-gamma/EIF-2-beta
- EIF-2-alpha(P)/EIF-2-gamma/EIF-2-beta activates or gives rise to (+) EIF-2-beta/EIF-2-gamma/EIF-2-alpha
- EIF-2-alpha(P)/EIF-2-beta/EIF-2-gamma/EIF-2B is a complex of EIF2B5, EIF-2-alpha(P)/EIF-2-gamma/EIF-2-beta
- EIF-2-alpha(P)/EIF-2-beta/EIF-2-gamma/EIF-2B promotes (+) apoptosis (process)
- 43S Ribosome is a complex of EIF-2-beta/EIF-2-gamma/EIF-2-alpha, Met-tRNA, 40s Ribosome subunit

Genes (7): EIF2AK1, EIF2AK2, EIF2AK3, EIF2AK4, EIF2B5, EIF5, GSK3B